A KEGG ortholog group

[Pathways]
- Sphingolipid signaling pathway (map04071)
- Phospholipase D signaling pathway (map04072)
- Axon guidance (map04360)
- Osteoclast differentiation (map04380)
- Focal adhesion (map04510)
- IgSF CAM signaling (map04517)
- Adherens junction (map04520)
- Platelet activation (map04611)
- Natural killer cell mediated cytotoxicity (map04650)
- T cell receptor signaling pathway (map04660)
- Fc epsilon RI signaling pathway (map04664)
- Cholinergic synapse (map04725)
- Prion disease (map05020)
- Pathogenic Escherichia coli infection (map05130)
- Viral myocarditis (map05416)

[Functional classification]
- KEGG Orthology (KO) > Brite Hierarchies > Protein families: metabolism > Protein kinases
- KEGG Orthology (KO) > Brite Hierarchies > Protein families: genetic information processing > Membrane trafficking
- Enzymes > 2. Transferases > 2.7  Transferring phosphorus-containing groups > 2.7.10  Protein-tyrosine kinases > 2.7.10.2  non-specific protein-tyrosine kinase
- Protein kinases > Non-receptor tyrosine kinases > SRC family
- Membrane trafficking > Exocytosis > Calcium ion-dependent exocytosis > Kinases and associated proteins
- Membrane trafficking > Endocytosis > Lipid raft mediated endocytosis > Flotillin-dependent endocytosis

This ortholog is tyrosine-protein kinase Fyn.
KEGG ortholog K05703
Symbol: FYN
EC: 2.7.10.2

[Genes in model organisms]
- Homo sapiens (human): FYN
- Mus musculus (house mouse): Fyn
- Rattus norvegicus (rat): Fyn
- Danio rerio (zebrafish): fyna, fynb

[Cross-references]
- GO: 0004715

[References]
- Rigley K et al. Human p59fyn(T) regulates OKT3-induced calcium influx by a mechanism distinct from PIP2 hydrolysis in Jurkat T cells. J Immunol 154:1136-45 (1995) PMID:7822789
